# adrenomedullin-(22-52) (human)
Type: peptide

Targets:
AM1 receptor [CALCRL|RAMP2] (antagonist; pKi 7.0-7.8; human; PMID 12970090)
AM2 receptor [CALCRL|RAMP3] (antagonist; pKi 6.5-6.8; human; PMID 11693189, 10347248)
AM2 receptor [CALCRL|RAMP3] (antagonist; human)